Bub1b (BUB1B, mitotic checkpoint serine/threonine kinase)
Mus musculus, PhosphoSitePlus regulatory sites

Protein type: EC 2.7.11.1; KINASE; Kinase, protein; Protein kinase, Other; Protein kinase, Ser/Thr (non-receptor); Tumor suppressor
UniProt: Q9Z1S0

Modified sites with a known effect (4):
- K243 acetylation: SRVGGALkAPGQSRG | function: molecular association, regulation | process: cell cycle regulation; carcinogenesis, inhibited; cytoskeletal reorganization | note: checkpoint maintenance, chromosome-spindle attachment; acetylation site necessary for embryonic development, spontaneous tumorigenesis in K243R/+ mutant mice, mutant shows: aneuploidy and premature sister chromatid separations, weakened spindle assembly checkpoint, defects in kinetochore-microtubule attachments acetylation of at BubR1 is required for recruiting PP2A-B56-alpha phosphatase to kinetochore | PMID 23878276; 25559578
- S659 phosphorylation: ALIIKKLsPIIEESR | function: intracellular localization; phosphorylation | note: Kinetochore-Microtubule attachment destabilization, PP2A-B56 recruitment to KTs; decrease CASC5 phosphorylation | PMID 26028219
- S665 phosphorylation: LSPIIEEsREATHSS | function: phosphorylation | note: decrease CASC5 phosphorylation | PMID 26028219
- T669 phosphorylation: IEESREAtHSSGFSR | function: phosphorylation | note: decrease CASC5 phosphorylation | PMID 26028219
